Reaction: 8 NADH + 9 acetyl-CoA + 7 FADH2 + diphosphate + AMP = 7 FAD + ATP + octadecenoate + 9 CoA + 8 NAD(+) + 8 H2O
Not balanced or not checked.
Compounds:
- NADH (MNXM10; chebi:57945), C21H27N7O14P2, charge -2, SMILES NC(=O)C1=CN([C@@H]2O[C@H](COP(=O)([O-])OP(=O)([O-])OC[C@H]3O[C@@H](N4C=NC5=C4N=CN=C5N)[C@H](O)[C@@H]3O)[C@@H](O)[C@H]2O)C=CC1
- acetyl-CoA (MNXM1104266; chebi:57288), C23H34N7O17P3S, charge -4, SMILES CC(=O)SCCNC(=O)CCNC(=O)[C@H](O)C(C)(C)COP(=O)([O-])OP(=O)([O-])OC[C@H]1O[C@@H](N2C=NC3=C2N=CN=C3N)[C@H](O)[C@@H]1OP(=O)([O-])[O-]
- FADH2 (MNXM1105762; chebi:58307), C27H33N9O15P2, charge -2, SMILES CC1=CC2=C(C=C1C)N(C[C@H](O)[C@H](O)[C@H](O)COP(=O)([O-])OP(=O)([O-])OC[C@H]1O[C@@H](N3C=NC4=C3N=CN=C4N)[C@H](O)[C@@H]1O)C1=C(N2)C(=O)NC(=O)N1
- diphosphate (MNXM11; chebi:33019), HO7P2, charge -3, SMILES [H]OP(=O)([O-])OP(=O)([O-])[O-]
- AMP (MNXM728294; chebi:456215), C10H12N5O7P, charge -2, SMILES NC1=NC=NC2=C1N=CN2[C@@H]1O[C@H](COP(=O)([O-])[O-])[C@@H](O)[C@H]1O
- FAD (MNXM1364149; chebi:57692), C27H33N9O15P2, charge 0, SMILES CC1=CC2=C(C=C1C)N(C[C@H](O)[C@H](O)[C@H](O)COP(=O)(O)OP(=O)(O)OC[C@H]1O[C@@H](N3C=NC4=C3N=CN=C4N)[C@H](O)[C@@H]1O)C1=NC(=O)NC(=O)C1=N2
- ATP (MNXM3; chebi:30616), C10H12N5O13P3, charge -4, SMILES NC1=NC=NC2=C1N=CN2[C@@H]1O[C@H](COP(=O)([O-])OP(=O)([O-])OP(=O)([O-])[O-])[C@@H](O)[C@H]1O
- octadecenoate (MNXM65309; chebi:78049), CO2*, charge -1, SMILES [*]C(=O)[O-]
- CoA (MNXM727276; chebi:57287), C21H32N7O16P3S, charge -4, SMILES CC(C)(COP(=O)([O-])OP(=O)([O-])OC[C@H]1O[C@@H](N2C=NC3=C2N=CN=C3N)[C@H](O)[C@@H]1OP(=O)([O-])[O-])[C@@H](O)C(=O)NCCC(=O)NCCS
- NAD(+) (MNXM8; chebi:57540), C21H26N7O14P2, charge -1, SMILES NC(=O)C1=CC=C[N+]([C@@H]2O[C@H](COP(=O)([O-])OP(=O)([O-])OC[C@H]3O[C@@H](N4C=NC5=C4N=CN=C5N)[C@H](O)[C@@H]3O)[C@@H](O)[C@H]2O)=C1
- H2O (WATER; mnx:WATER), H2O, charge 0, SMILES [H]O[H]

The same reaction in each source database:
- ModelSEED: 8 H2O + ATP + 8 NAD + 9 CoA + 7 FAD + octadecenoate = 8 NADH + PPi + AMP + 9 Acetyl-CoA + 9 H+ + 7 FADH2

Names: Fatty acid oxidation (octadecenoate); FAO10

Source identifiers: ModelSEED rxn10643
MetaNetX MNXR136378
